Reaction: aspartate racemase
KEGG reaction R00491

Equation
L-Aspartate <=> D-Aspartate

Compounds
- L-Aspartate (C00049, C4H7NO4)
- D-Aspartate (C00402, C4H7NO4)

Substrate-product pairs
- L-Aspartate / D-Aspartate (RC00302)

Pathways
- Alanine, aspartate and glutamate metabolism (map00250)
- D-Amino acid metabolism (map00470)
- Metabolic pathways (map01100)

Enzymes
- aspartate racemase (EC 5.1.1.13)

Orthologs
- aspartate racemase (racD, K01779)

Cross-references
- RHEA: 14976
